Relations of Homo sapiens MS4A8 in Comparative Toxicogenomics Database, through Pathway Commons

MS4A8 is affected by aflatoxin B1 [PMID 27153756].